Grn: innate immunity interactions
Curated in InnateDB. Organism: Mus musculus.

Cleavage reaction involving ELANE and Grn (cleavage reaction; ELANE as enzyme, Grn as enzyme target; ELANE dna). protease assay, PMID 12526812
Grn interacts with Tnfrsf1a (physical association). coimmunoprecipitation, epithelial cell, chondrocyte, PMID 24703938
Grn interacts with Tnfrsf1b (physical association). coimmunoprecipitation, epithelial cell, chondrocyte, PMID 24703938; anti bait coimmunoprecipitation, PMID 24070898
Irf8 interacts with Grn (physical association; Grn dna). chromatin immunoprecipitation array, macrophage, ascites, PMID 21731497
Slpi interacts with Grn (physical association). two hybrid, PMID 12526812; anti tag coimmunoprecipitation, fibroblast, kidney, PMID 12526812
Tlr9 interacts with Grn (physical association). anti tag coimmunoprecipitation, macrophage, ascites, PMID 21497117